Adcy5-Akap5-Pde4c-Pkd2-Prkar2a complex
Organism: Mus musculus
Source: CORUM 5.0

Subunits:
- Adcy5
- Akap5
- Pde4c
- Pkd2
- Prkar2a